A human signalling or metabolic network element (an asterisk marks a variant)

Definition:
EGF -> EGFR -> GRB2 -> SOS -> RAS -> (RASSF1+RASSF5) -> STK4

Steps:
1. EGF activates EGFR.
2. EGFR activates GRB2.
3. GRB2 activates SOS (SOS1, SOS2).
4. SOS activates RAS (HRAS, KRAS, NRAS).
5. RAS activates (RASSF1+RASSF5).
6. (RASSF1+RASSF5) activates STK4.

Genes:
* EGF; epidermal growth factor (GeneID 1950)
* EGFR; epidermal growth factor receptor (GeneID 1956)
* GRB2; growth factor receptor bound protein 2 (GeneID 2885)
* SOS1; SOS Ras/Rac guanine nucleotide exchange factor 1 (GeneID 6654)
* SOS2; SOS Ras/Rho guanine nucleotide exchange factor 2 (GeneID 6655)
* HRAS; HRas proto-oncogene, GTPase (GeneID 3265)
* KRAS; KRAS proto-oncogene, GTPase (GeneID 3845)
* NRAS; NRAS proto-oncogene, GTPase (GeneID 4893)
* RASSF1; Ras association domain family member 1 (GeneID 11186)
* RASSF5; Ras association domain family member 5 (GeneID 83593)
* STK4; serine/threonine kinase 4 (GeneID 6789)

Name of this network: EGF-EGFR-RAS-RASSF1 signaling pathway
KEGG network element N00096, Homo sapiens
Type: Reference

Network maps:
* Non-small cell lung cancer (nt06266)
* Other RAS signaling (cancer) (nt06213)

Pathways:
* Ras signaling pathway (hsa04014)

References:
* Donninger H et al. The RASSF1A tumor suppressor. J Cell Sci 120:3163-72 (2007) doi:10.1242/jcs.010389
* Cox AD and Der CJ. The dark side of Ras: regulation of apoptosis. Oncogene 22:8999-9006 (2003) doi:10.1038/sj.onc.1207111
* Wong CM and Ng IO. Molecular pathogenesis of hepatocellular carcinoma. Liver Int 28:160-74 (2008) doi:10.1111/j.1478-3231.2007.01637.x
